FLICE-RIP2 Complex

Organism: Homo sapiens

Regulation
FLICE-RIP2 Complex inhibits (-) FAS-FADD-CASP8-CASP10 complex
FLICE-RIP2 Complex inhibits (-) FAS-associated death domain protein
FLICE-RIP2 Complex inhibits (-) Caspase-8

Subunits
CASP8 and FADD-like apoptosis regulator (CFLAR, UniProt O15519). Apoptosis regulator protein which may function as a crucial link between cell survival and cell death pathways in mammalian cells. Acts as an inhibitor of TNFRSF6 mediated apoptosis. A proteolytic fragment (p43) is likely retained in the death-inducing signaling complex (DISC) thereby blocking further recruitment and processing of caspase-8 at the complex. Full length and shorter isoforms have been shown either to induce apoptosis or to reduce TNFRSF-triggered apoptosis. Lacks enzymatic (caspase) activity.
Receptor-interacting serine/threonine-protein kinase 2 (RIPK2, UniProt O43353), EC 2.7.11.1; 2.7.10.2. Activates pro-caspase-1 and pro-caspase-8. Potentiates CASP8-mediated apoptosis. Activates NF-kappa-B